# TAS2R39
Class: G protein-coupled receptor
Family: Taste 2 receptors
Genes: human TAS2R39

Ligands:
Approved drug: tenofovir alafenamide (agonist; human; PMID 33824185)
(±)-Equol (agonist; pEC50 4.2; human; PMID 21942422)
(-)-Epicatechin (agonist; pEC50 3.4; human; PMID 21272567)
L-Trp-Trp-Trp (agonist; human; PMID 23214402)
datiscetin (agonist; pEC50 4.4; human; PMID 24117141)
epicatechin gallate (agonist; pEC50 4.7; human; PMID 25273142)
epigallocatechin (agonist; pEC50 3.4; human; PMID 21272567)
genistein (agonist; pEC50 4.3; human; PMID 21942422)
luteolin (agonist; pEC50 5.1; human; PMID 24117141)
naringenin (agonist; pEC50 4.5; human; PMID 24117141)
phloretin (agonist; pEC50 4.4; human; PMID 24117141)
scutellarein (agonist; pEC50 4.4; human; PMID 24117141)
theaflavin (agonist; pEC50 5.6; human; PMID 25273142)
theaflavin-3′-O-gallate (agonist; pEC50 6.2; human; PMID 25273142)
vanillin (agonist; pEC50 3.1; human; PMID 34307435)
6-Methylflavone (antagonist; pIC50 4.7; human; PMID 24722342, 33824185)